Ortholog: PX domain-containing protein kinase-like protein
KEGG ortholog K17543
Symbol: PXK

Functional classification
* KEGG Orthology (KO) > Brite Hierarchies > Protein families: metabolism > Protein kinases
* Protein kinases > Serine/threonine kinases: Other > Slob family

Genes in model organisms
* Homo sapiens (human): PXK
* Mus musculus (house mouse): Pxk
* Drosophila melanogaster (fruit fly): CG8726
* Rattus norvegicus (rat): Pxk
* Danio rerio (zebrafish): pxk

References
* Takeuchi H et al. Characterization of PXK as a protein involved in epidermal growth factor receptor trafficking. Mol Cell Biol 30:1689-702 (2010) doi:10.1128/MCB.01105-09
